MNXR142978: Exchange reaction for beta glucan-glycocholate complex

Reaction: Beta glucan-glycocholate complex (MNXM164589) [side 1] = Beta glucan-glycocholate complex (MNXM164589) [side 2]
Mass and charge balanced. Transport between compartments.
Compounds:
- Beta glucan-glycocholate complex (MNXM164589; biggM:glgchlo)

The same reaction in each source database:
- BiGG EX_glgchlo_e (Exchange reaction for beta glucan-glycocholate complex): Beta glucan-glycocholate complex [model boundary] = Beta glucan-glycocholate complex [extracellular]
